OH-crotonyl-CoA (cpd27703) in ModelSEED biochemistry

formula C25H36N7O18P3S, charge -4, mass 851.0; SMILES CC(C)(COP(=O)([O-])OP(=O)([O-])OC[C@H]1O[C@@H](n2cnc3c(N)ncnc32)[C@H](O)[C@@H]1OP(=O)([O-])[O-])[C@@H](O)C(=O)NCCC(=O)NCCSC(=O)/C=C/CO; InChIKey FQFRDDVZPBFYST-GLTODZKNSA-J

Synonyms: (2E)-4-hydroxybut-2-enoyl-CoA; 4-hydroxycrotonyl-CoA

MetaCyc OH-CROTONYL-COA

Formed in:
- O2 + 4-Hydroxybutyryl-CoA => H2O2 + OH-crotonyl-CoA (rxn46964)
- (3S)-3,4-dihydroxybutanoyl-CoA <=> H2O + OH-crotonyl-CoA (rxn60426)